Pathway figure: Enriched Environment Attenuates Pyroptosis to Improve Functional Recovery After Cerebral Ischemia/Reperfusion Injury
Paper: Enriched Environment Attenuates Pyroptosis to Improve Functional Recovery After Cerebral Ischemia/Reperfusion Injury. Jingying Liu, et al. Front Aging Neurosci. 2021;13:717644. PMC8504677, F7
Text mining of the figure suggests these Homo sapiens genes: RELA, SYT1, GORASP1, WNK1, IL18, IL13, NLRP3, NLRP1, STS, PYCARD

Caption: Schematic mechanism of EE treatment regulates post-ischemic pyroptosis. The NF-κB signaling pathway is activated following I/R injury, which stimulates the nucleus to induce transcription of NLRP1 and NLRP3 proteins to form the NLRP1 and NLRP3 inflammasome. Pro-caspase-1 is activated through NLRP1 and NLRP3 signal cleaving GSDMD into GSDMD-N and GSDMD-C. Then the pore-forming GSDMD-N domain causes membrane lysis inducing pyroptosis. Also, cleaved caspase-1 mediates the maturation of IL-1β and IL-18 which are released into the extracellular environment. EE attenuates pyroptosis resulting in ischemic stroke outcomes amelioration.
